A KEGG ortholog group

Pathways:
Two-component system (map02020)

Functional classification:
KEGG Orthology (KO) > Brite Hierarchies > Protein families: metabolism > Protein kinases
KEGG Orthology (KO) > Brite Hierarchies > Protein families: signaling and cellular processes > Two-component system
Protein kinases > Histidine kinases > NarL family
Two-component system > NarL family > SalK-SalR

Name of this ortholog: two-component system, NarL family, secretion system sensor histidine kinase SalK
KEGG ortholog K14988
Symbol: salK

Cross-references:
COG: COG4585
GO: 0000155

References:
Li M et al. SalK/SalR, a two-component signal transduction system, is essential for full virulence of highly invasive Streptococcus suis serotype 2. PLoS One 3:e2080 (2008) doi:10.1371/journal.pone.0002080
Feng Y et al. Uncovering newly emerging variants of Streptococcus suis, an important zoonotic agent. Trends Microbiol 18:124-31 (2010) doi:10.1016/j.tim.2009.12.003
